EC 3.2.1.4: cellulase (BRENDA) (part 34 of 49)
Reaction: endohydrolysis of (1->4)-beta-D-glucosidic linkages in cellulose, lichenin and cereal beta-D-glucans

pH range (continued):
- 4-9 (pH 4.0: about 70% of maximal activity, pH 9.0: about 65% of maximal activity); Bacillus subtilis [Ma 2020]
- 4-9 (profiles of wild-type and mutant D392C and D216N enzymes, overview); Cellulomonas fimi [Cockburn 2010]
- 4-9.5 (active in the range); Thermotoga maritima [Rahman 2002]
- 4.2-8.3 (the maximum activity range is broad, with 70% of maximum activity occurring between pH 4.2 and 8.3); Bursaphelenchus xylophilus [Shibuya 2008]
- 4.4-4.8 (hydrolysis of carboxymethyl cellulose); Ampullaria crossean [Wang 2003]
- 4.5-10 (over 50% of maximal activity within this range); Thermothelomyces thermophilus [Berto 2019]
- 4.5-6 (45°C, 2 h, cellulase II-B is stable); Trichoderma viride [Okada 1975a]
- 4.5-6.5 (activity range, profile overview); Sclerotinia sclerotiorum [Chahed 2014]
- 4.5-6.5 (pH 4.5: about 85% of maximal activity, pH 6.5: about 40% of maximal activity); Lysobacter sp. [Ogura 2006]
- 4.5-7; Bacillus subtilis [Wang 2009a]
- 4.5-8 (pH 4.5: about 60% of maximal activity, pH 8.0: about 40% of maximal activity); uncultured microorganism [Feng 2007]
- 4.5-8.2 (pH 4.5: about 30% of maximal activity, pH 8.2: about 35% of maximal activity); Coleus scutellarioides [Wang 1994]
- 4.5-9; Xanthomonas campestris pv. campestris [Rosseto 2016]
- 4.5-9 (pH 4.5: about 75% of maximal activity, pH 9.0: about 45% of maximal activity); Streptomyces reticuli [Wachinger 1989]
- 4.5-9.2 (presence of 2.5 M NaCl); Bacillus sp. (in: Bacteria) [Zhang 2012]
- 4.8-8.2 (more than 50% of maximal activity at pH 4.8 and at pH 8.2); Acetivibrio thermocellus [Beguin 1988, Joliff 1986]
- 4.9-7.4 (endo-beta-1,4-glucanase YEG2 retains over 80% of maximal activity from pH 4.9 to 7.4); Reticulitermes speratus [Watanabe 1997]
- 5-10; Brevibacillus sp. [Liang 2009]
- 5-10 (activity range, profile, overview); Bacillus subtilis [Yang 2010]
- 5-10 (more than 60% of maximum activity); Bacillus mycoides [Balasubramanian 2012]
- 5-7.5 (pH 5.0: about 75% of maximal activity, pH 7.5: about 50% of maximal activity, reaction with barley beta-glucan); Orpinomyces joyonii [Ye 2001]
- 5-7.7 (pH 5.0: about 65% of maximal activity, pH 7.7. about 65% of maximal activity, deletion variants CelEM1, CelEM2 and CelEM3); Acetivibrio thermocellus [Abdeev 2001]
- 5-8 (about 70% of maximal activity at pH 5.0 and pH 8.0, hydrolysis of carboxymethylcellulose); Aquifex aeolicus [Kim 2000]
- 5-8 (pH 5.0: about 35% of maximal activity, pH 8.0: about 30% of maximal activity); Acetivibrio thermocellus [Romaniec 1992]
- 5-8 (pH 5.0: about 50% of maximal activity, pH 8.0: about 45% of maximal activity, endoglucanase 1b); Acetivibrio thermocellus [Halliwell 1989]
- 5-8 (pH 5.0: about 70% of maximal activity, pH 8.0: about 85% of maximal activity); Streptomyces lividans [Kluepfel 1986]
- 5-8 (pH 5: about 40% of maximal activity, pH 8: about 45% of maximal activity); Pseudoalteromonas haloplanktis [Garsoux 2004]
- 5-8.5 (pH 4.5: about 15% of maximal activity, pH 5.0: about 95% of maximal activity, pH 8.5: about 50% of maximal activity, reaction with carboxymethyl cellulose); Orpinomyces joyonii [Ye 2001]
- 5-9; Coptotermes formosanus [Zhang 2009]
- 5-9 (activity range); Streptomyces ruber [El-Sersy 2010]
- 5-9 (more than 80% of maximum activity); uncultured bacterium [Okano 2015]
- 5-9 (over 76.9% of maximal activity within this range, no activity at pH 4.0 and below, 59.2% and 42.6% of maximal activity at pH 10.0 and pH 11.0 respectively); Pseudoalteromonas sp. DY3 [Basit 2018]
- 5-9 (pH 5.0: about 40% of maximal activity, pH 9.0: about 55% of maximal activity); Cytophaga hutchinsonii [Louime 2007]
- 5-9 (pH 5.0: about 80% of maximal activity, pH 9.0: about 40% of maximal activity); Streptomyces reticuli [Wachinger 1989]
- 5-9 (pH 5: about 55% of maximal activity, pH 9.0: about 55% of maximal activity); Melanocarpus albomyces [Miettinen-Oinonen 2004a]
- 5.3-7 (endo-beta-1,4-glucanase YEG1 retains over 80% of maximal activity from pH 5.3 to 7.0); Reticulitermes speratus [Watanabe 1997]
- 5.5-6 (5°C, 2 h, cellulase II-A is stable); Trichoderma viride [Okada 1975a]
- 5.5-9 (pH 5.5: 60% of maximal activity, pH 9: 68% of maximal activity); unidentified microorganism [Voget 2006]
- 5.8-6.4 (pH 5.8: about 55% of maximal activity, pH 6.4: about 55% of maximal activity, mutant enzyme DELTA1-90, hydrolysis of carbomethylcellulose with approxomately 4 carboxymethyl groups per 10 anhydro-glucose units); Brassica napus [Molhoj 2001]
- 5.8-7.3 (more than 80% of maximal activity between pH 5.8 and pH 7.3); Fibrobacter succinogenes [Forano 1994]
- 6; Batocera horsfieldi [Xia 2013]
- 6 (wild-type); Thermotoga maritima [Zhang 2015b]
- 6-10; Bacillus subtilis [Deka 2013]
- 6-11 (pH 6.0: about 80% of maximal activity, pH 11: about 70% of maximal activity); Haloarcula sp. [Li 2013a]
- 6-12 (the enzyme shows a broad pH range with 50% of maximal activity at pH 7.0 and maximal activity at pH 9.0); Marinobacter sp. [Shanmughapriya 2009]
- 6-8 (maximal activity at pH 6.0, 95% activity at pH 7.0, and 66% activity at pH 8.0); uncultured bacterium [Schroeder 2018]
- 6.5 (62% residual activity); Saccharolobus solfataricus [Klose 2012]
- 6.5 (94% of maximum activity); Citrobacter farmeri [Bai 2016]
- 7-11 (pH 7.0: about 85% of maximal activity, pH 11.0: about 70% of maximal activity); Haloarcula sp. [Li 2013b]
- 7-11.5 (pH 7.0: about 20% of maximal activity, pH 11.5: about 35% of maximal activity); Bacillus sp. (in: Bacteria) [Fukumori 1985]
- 7-12 (more than 80% of maximum activity); Bacillus subtilis [Zafar 2014]
- 8 (85% of maximum activity); Citrobacter farmeri [Bai 2016]
- 8 (86% of maximum activity); Thermochaetoides thermophila [Raza 2009]
- 8 (98% of maximum activity); Humicola insolens [Xu 2015b]
- 8 (about 10% of maximum activity); Aspergillus niger [Rawat 2015]
- 8.5-12.5 (pH 8.5: about 45% of maximal activity, pH 12.5: about 45% of maximal activity); Bacillus sp. (in: Bacteria) [Kim 2005]
- 8.8 (64% of maximal activity); Thermochaetoides thermophila [Ganju 1990]
- 9 (61% of maximum activity); Humicola insolens [Xu 2015b]
- 9 (75% of maximum activtiy); Bacillus vallismortis [Gaur 2015]

Temperature optimum:
- temperature optima of chimeric mutant enzymes, overview; Rasamsonia emersonii, Stegonsporium opalus [Zheng 2018]
- the percent conversion to glucose from pretreated cellulose is increased when the temperature is increased from 45 to 60°C; Aspergillus niger [Bose 2011]
- 100 °C; Pyrococcus furiosus [Bauer 1999]
- 100 °C (mutant Y61G); Thermotoga maritima [Cheng 2012]
- 100 °C (optimal temperature is above 100°C); Pyrococcus horikoshii [Kim 2011b]
- 115 °C; uncultured archaeon [Suleiman 2019]
- 25 °C (catalytic domain of endoglucanase G); Fibrobacter succinogenes [Iyo 1996]
- 27-35 °C; Marinobacter sp. [Shanmughapriya 2009]
- 30 °C; Paenibacillus sp. Y2, uncultured bacterium [Lee 2017, Khalili Ghadikolaei 2018]
- 30 °C (assay at); Mesocentrotus nudus, uncultured bacterium [Okumura 2010, Schroeder 2018]
- 30 °C (hydrolysis of carboxymethylcellulose); Fibrobacter succinogenes [Forano 1994]
- 30-35 °C; Catharanthus roseus [Sanwal 1999]
- 30-40 °C; Citrobacter farmeri [Bai 2016]
- 35 43 cellulase 4.8, hydrolysis of carboxymethylcellulose; Phaseolus vulgaris [Lew 1974]
- 35 Salinivibrio sp. NTU-05 [Wang 2009b]
- 35 °C; Cellulomonas sp., Pseudomonas fluorescens, Bacillus sp. (in: Bacteria), Ganoderma lucidum [Fueloep 1996, Bakare 2005, Zhang 2012, Manavalan 2015]
- 37 °C; Clostridium cellulovorans, uncultured bacterium, Nilaparvata lugens [Arai 2006, Zhou 2016, Ji 2017]
- 37 °C (assay at); Coptotermes formosanus, Cellulomonas fimi, Reticulitermes speratus, Neurospora crassa, Aspergillus sp., Penicillium sp., Exophiala sp., Trichoderma reesei, Phanerodontia chrysosporium, Cladosporium sp., Alternaria sp., Aureobasidium sp., Chloridium sp., Trichoderma sp., Phoma sp., Postia placenta, Bipolaris sp., Epicoccum sp., Dothideomycetes sp., Microdochium sp., Nigrospora sp., Arthrinium sp., Cephalosporium sp., Sporothrix sp., Minimidochium sp. TMS-2011, Cordyceps sp. [Zhang 2009, Cockburn 2010, Ni 2010, Cockburn 2011, Shrestha 2015]
- 37 °C (enzymatic assay at); Trichoderma reesei [Bommarius 2008]
- 40 °C; Pyricularia oryzae, Pseudoalteromonas haloplanktis, Pseudoalteromonas sp., Lysobacter sp., Aspergillus aculeatus, Teleogryllus emma, Rhizobium leguminosarum bv. trifolii, Streptomyces ruber, Euphausia pacifica, Klebsiella pneumoniae, Photobacterium panuliri, Escherichia coli, Cryptopygus antarcticus, Stachybotrys chartarum, Rhodococcus sp. [Sudo 1973, Garsoux 2004, Zeng 2006, Ogura 2006, Naika 2007, Kim 2008b, Robledo 2008, El-Sersy 2010, Tsuji 2012, Ma 2015, Deep 2016, Lin 2016, Song 2017, You 2016, Zeng 2018]
- 40 °C (S75 mutant); Bacillus subtilis [Lin 2009]
- 40 °C (assay at); Pyrococcus horikoshii, Lysobacter enzymogenes, Thermobia domestica, Ctenolepisma longicaudatum [Ito 2009, Saraihom 2016, Pothula 2019]
- 40 °C (enzymatically active domain); Fibrobacter succinogenes [Malburg 1997]
- 40 °C (reaction with carboxymethyl cellulose or barley beta-glucan); Orpinomyces joyonii [Ye 2001]
- 40 °C (truncated enzyme form); Ruminococcus albus [Ohara 2000]
- 40-50 °C; Cryptococcus sp. S-2, Trichoderma reesei [Thongekkaew 2008, Balsan 2012]
- 42 °C; Clostridium cellulovorans [Arai 2006]
- 45 60 cellulase 4.5, hydrolysis of carboxymethylcellulose; Phaseolus vulgaris [Lew 1974]
- 45 °C; Thermomyces lanuginosus, Aspergillus niger, Trichoderma longibrachiatum, Cytophaga hutchinsonii, unidentified microorganism, Bacillus subtilis, Xanthomonas campestris pv. campestris, Penicillium crustosum [Olutiola 1982, Hurst 1977, Saad 2004, Louime 2007, Voget 2006, Bose 2011, Deka 2011, Deka 2013, Rosseto 2016, Xiong 2017]
- 45 °C (CMCase 1); Streptomyces reticuli [Wachinger 1989]
- 45 °C (activity with phosphoric acid-swollen cellulose); Ruminiclostridium cellulolyticum [Gaudin 2000]
- 45 °C (assay at); Trichoderma reesei, Talaromyces pinophilus [Jones 2009, Hideno 2011, Zanchetta 2018]
- 45 °C (endoglucanase IV); Neurospora crassa [Yazdi 1990]
- 45 °C (recombinant enzyme); Pseudoalteromonas sp. DY3 [Basit 2018]
- 45-50 °C; Aspergillus niger [Okada 1985]
- 48 °C (endoglucanase IV); Trichoderma viride [Beldman 1985]
- 50 truncated enzyme mutant CtLic26A-Cel5; Acetivibrio thermocellus [Ahmed 2009]

References:
[Kluepfel 1986] Kluepfel, D.; Shareck, F.; Mondou, F.; Morosoli, R. Characterization of cellulase and xylanase activities of Streptomyces lividans (1986), Appl. Microbiol. Biotechnol., 24, 230-234.
[Beldman 1985] Beldman, G.; Searle-Van Leeuwen, M.F.; Rombouts, F.M.; Voragen, F.G.J. The cellulase of Trichoderma viride. Purification, characterization and comparison of all detectable endoglucanases, exoglucanases and beta-glucosidases (1985), Eur. J. Biochem., 146, 301-308.
[Yazdi 1990] Yazdi, M.T.; Radford, A.; Keen, J.N.; Woodward, J.R. Cellulase production by Neurospora crassa: purification and characterization of cellulolytic enzymes (1990), Enzyme Microb. Technol., 12, 120-123.
[Forano 1994] Forano, E.; Broussolle, V.; Gaudet, G.; Bryant, J.A. Molecular cloning, expression, and characterization of a new endoglucanase gene from Fibrobacter succinogenes S85 (1994), Curr. Microbiol., 28, 7-14.
[Halliwell 1989] Halliwell, G.; Halliwell, N. Cellulolytic enzyme components of the cellulase complex of Clostridium thermocellum (1989), Biochim. Biophys. Acta, 992, 223-229.
[Wachinger 1989] Wachinger, G.; Bronnenmeier, K.; Staudenbauer, W.L.; Schrempf, H. Identification of mycelium-associated cellulase from Streptomyces reticuli (1989), Appl. Environ. Microbiol., 55, 2653-2657.
[Beguin 1988] Beguin, P.; Joliff, G.; Juy, M.; Amit, A.G.; Millet, J.; Poljak, R.J.; Aubert, J.P. Crystalline endoglucanase D from Clostridium thermocellum overproduced in Escherichia coli (1988), Methods Enzymol., 160, 355-362.
[Joliff 1986] Joliff, G.; Beguin, P.; Juy, M.; Millet, J.; Ryter, A.; Poljak, R.; Aubert, J.P. Isolation, crystallization and properties of a new cellulase of Clostridium thermocellum overproduced in Escherichia coli (1986), Bio/Technology, 4, 896-900.
[Iyo 1996] Iyo, A.H.; Forsberg, C.W. Endoglucanase from Fibrobacter succinogenes S85 belongs to a class of enzymes characterized by a basic C-terminal domain (1996), Can. J. Microbiol., 42, 934-943.
[Okada 1985] Okada, G. Purification and properties of a cellulase from Aspergillus niger (1985), Agric. Biol. Chem., 49, 1257-1265.
[Fukumori 1985] Fukumori, F.; Kudo, T.; Horikoshi, K. Purification and properties of a cellulase from alkalophilic Bacillus sp. No. 1139 (1985), J. Gen. Microbiol., 131, 3339-3345.
[Olutiola 1982] Olutiola, P.O. Characterization of cellulase from Humicola lanuginosa (1982), Experientia, 38, 1332-1333.
[Hurst 1977] Hurst, P.L.; Nielsen, J.; Sullivan, P.A.; Shepherd, M.G. Purification and properties of a cellulase from Aspergillus niger (1977), Biochem. J., 165, 33-41.
[Okada 1975a] Okada, G. Enzymatic studies on a cellulase system of Trichoderma viride. II. Purification and properties of two cellulases (1975), J. Biochem., 77, 33-42.
[Lew 1974] Lew, F.T.; Lewis, L.N. Purification and properties of cellulase from Phaseolus vulgaris (1974), Phytochemistry, 13, 1359-1366.
[Sudo 1973] Sudo, T.; Nagayama, H.; Tamari, K. Occurrence and some properties of cellulase in the filtrate of conidiospores and mycelia of Pyricularia oryzae cavara (1973), Agric. Biol. Chem., 37, 1651-1659.
[Wang 1994] Wang, Y.; Craker, L.E.; Mao, Z. Purification and characterization of cellulase from leaf abscission zones of coleus (1994), Plant Physiol. Biochem., 32, 467-472.
[Malburg 1997] Malburg, S.R.C.; Malburg, L.M.; Liu, T.; Iyo, A.H.; Forsberg, C.W. Catalytic properties of the cellulose-binding endoglucanase F from Fibrobacter succinogenes S85 (1997), Appl. Environ. Microbiol., 63, 2449-2453.
[Fueloep 1996] Fueloep, L.; Tran, S.L.P.; Pragai, Z.; Felfoeldi, F.; Ponyi, T. Cloning and expression of a beta-1,4-endoglucanase gene from Cellulomonas sp. CelB7 in Escherichia coli. Purification and characterization of the recombinant enzyme (1996), FEMS Microbiol. Lett., 145, 355-360.
[Sanwal 1999] Sanwal, S.G.G. Purification and characterization of a cellulase from Catharanthus roseus stems (1999), Phytochemistry, 52, 7-13.
[Watanabe 1997] Watanabe, H.; Nakamura, M.; Tokuda, G.; Yamaoka, I.; Scrivener, A.M.; Noda, H. Site of secretion and properties of endogenous endo-beta-1,4-glucanase components from Reticulitermes speratus (Kolbe), a Japanese subterranean termite (1997), Insect Biochem. Mol. Biol., 27, 305-313.
[Romaniec 1992] Romaniec, M.P.M.; Fauth, U.; Kobayashi, T.; Huskisson, N.S.; Barker, P.J.; Demain, A.L. Purification and characterization of a new endoglucanase from Clostridium thermocellum (1992), Biochem. J., 283, 69-73.
[Kim 2000] Kim, J.O.; Park, S.R.; Lim, W.J.; Ryu, S.K.; Kim, M.K.; An, C.L.; Cho, S.J.; Park, Y.W.; Kim, J.H.; Yun, H.D. Cloning and characterization of thermostable endoglucanase (Cel8Y) from the hyperthermophilic Aquifex aeolicus VF5 (2000), Biochem. Biophys. Res. Commun., 279, 420-426.
[Abdeev 2001] Abdeev, R.M.; Goldenkova, I.V.; Musiychuk, K.A.; Piruzian, E.S. Exploring the properties of thermostable Clostridium thermocellum cellulase CelE for the purpose of its expression in plants (2001), Biochemistry, 66, 808-813.
[Ohara 2000] Ohara, H.; Noguchi, J.; Karita, S.; Kimura, T.; Sakka, K.; Ohmiya, K. Sequence of egV and properties of EgV, a Ruminococcus albus endoglucanase containing a dockerin domain (2000), Biosci. Biotechnol. Biochem., 64, 80-88.
[Miettinen-Oinonen 2004a] Miettinen-Oinonen, A.; Londesborough, J.; Joutsjoki, V.; Lantto, R.; Vehmaanpera, J. Three cellulases from Melanocarpus albomyces for textile treatment at neutral pH (2004), Enzyme Microb. Technol., 34, 332-341.
[Ye 2001] Ye, X.Y.; Ng, T.B.; Cheng, K.J. Purification and characterization of a cellulase from the ruminal fungus Orpinomyces joyonii cloned in Escherichia coli (2001), Int. J. Biochem. Cell Biol., 33, 87-94.
[Rahman 2002] Rahman, M.; Bhuiyan, S.H.; Nirasawa, S.; Kitaoka, M.; Hayashi, K. Characterization of an endo-beta-1,4-glucanase of Thermotoga maritima expressed in Escherichia coli (2002), J. Appl. Glycosci., 49, 487-495.
[Gaudin 2000] Gaudin, C.; Belaich, A.; Champ, S.; Belaich, J.P. CelE, a multidomain cellulase from Clostridium cellulolyticum: a key enzyme in the cellulosome? (2000), J. Bacteriol., 182, 1910-1915.
[Molhoj 2001] Molhoj, M.; Ulvskov, P.; Dal Degan, F. Characterization of a functional soluble form of a Brassica napus membrane-anchored endo-1,4-beta-glucanase heterologously expressed in Pichia pastoris (2001), Plant Physiol., 127, 674-684.
[Wang 2003] Wang, J.; Ding, M.; Li, Y.H.; Chen, Q.X.; Xu, G.J.; Zhao, F.K. A monovalent anion affected multi-functional cellulase EGX from the mollusca,Ampullaria crossean (2003), Protein Expr. Purif., 31, 108-114.
[Bakare 2005] Bakare, M.K.; Adewale, I.O.; Ajayi, A.; Shonukan, O.O. Purification and characterization of cellulase from the wild-type and two improved mutants of Pseudomonas fluorescens (2005), Afr. J. Biotechnol., 4, 898-904.
[Garsoux 2004] Garsoux, G.; Lamotte, J.; Gerday, C.; Feller, G. Kinetic and structural optimization to catalysis at low temperatures in a psychrophilic cellulase from the Antarctic bacterium Pseudoalteromonas haloplanktis (2004), Biochem. J., 384, 247-253.
[Kim 2005] Kim, J.Y.; Hur, S.H.; Hong, J.H. Purification and characterization of an alkaline cellulase from a newly isolated alkalophilic Bacillus sp. HSH-810 (2005), Biotechnol. Lett., 27, 313-316.
[Zeng 2006] Zeng, R.; Xiong, P.; Wen, J. Characterization and gene cloning of a cold-active cellulase from a deep-sea psychrotrophic bacterium Pseudoalteromonas sp. DY3 (2006), Extremophiles, 10, 79-82.
[Saad 2004] Saad, R.R.; Fawzi, E.M. Purification and some properties of an extracellular 1,4-beta-endoglucanase from Trichoderma longibrachiatum (2004), New Egypt. J. Microbiol., 8, 1-9.
[Louime 2007] Louime, C.; Abazinge, M.; Johnson, E.; Latinwo, L.; Ikediobi, C.; Clark, A.M. Molecular cloning and biochemical characterization of a family-9 endoglucanase with an unusual structure from the gliding bacteria Cytophaga hutchinsonii (2007), Appl. Biochem. Biotechnol., 141, 127-138.
[Arai 2006] Arai, T.; Kosugi, A.; Chan, H.; Koukiekolo, R.; Yukawa, H.; Inui, M.; Doi, R.H. Properties of cellulosomal family 9 cellulases from Clostridium cellulovorans (2006), Appl. Microbiol. Biotechnol., 71, 654-660.
[Feng 2007] Feng, Y.; Duan, C.J.; Pang, H.; Mo, X.C.; Wu, C.F.; Yu, Y.; Hu, Y.L.; Wei, J.; Tang, J.L.; Feng, J.X. Cloning and identification of novel cellulase genes from uncultured microorganisms in rabbit cecum and characterization of the expressed cellulases (2007), Appl. Microbiol. Biotechnol., 75, 319-328.
[Ogura 2006] Ogura, J.; Toyoda, A.; Kurosawa, T.; Chong, A.L.; Chohnan, S.; Masaki, T. Purification, characterization, and gene analysis of cellulase (Cel8A) from Lysobacter sp. IB-9374 (2006), Biosci. Biotechnol. Biochem., 70, 2420-2428.
[Naika 2007] Naika, G.S.; Kaul, P.; Prakash, V. Purification and characterization of a new endoglucanase from Aspergillus aculeatus (2007), J. Agric. Food Chem., 55, 7566-7572.
[Voget 2006] Voget, S.; Steele, H.L.; Streit, W.R. Characterization of a metagenome-derived halotolerant cellulase (2006), J. Biotechnol., 126, 26-36.
[Lin 2009] Lin, L.; Meng, X.; Liu, P.; Hong, Y.; Wu, G.; Huang, X.; Li, C.; Dong, J.; Xiao, L.; Liu, Z. Improved catalytic efficiency of endo-beta-1,4-glucanase from Bacillus subtilis BME-15 by directed evolution (2009), Appl. Microbiol. Biotechnol., 82, 671-679.
[Wang 2009a] Wang, Y.; Yuan, H.; Wang, J.; Yu, Z. Truncation of the cellulose binding domain improved thermal stability of endo-beta-1,4-glucanase from Bacillus subtilis JA18 (2009), Biores. Technol., 100, 345-349.
[Shibuya 2008] Shibuya, H.; Kikuchi, T. Purification and characterization of recombinant endoglucanases from the pine wood nematode Bursaphelenchus xylophilus (2008), Biosci. Biotechnol. Biochem., 72, 1325-1332.
[Kim 2008b] Kim, N.; Choo, Y.M.; Lee, K.S.; Hong, S.J.; Seol, K.Y.; Je, Y.H.; Sohn, H.D.; Jin, B.R. Molecular cloning and characterization of a glycosyl hydrolase family 9 cellulase distributed throughout the digestive tract of the cricket Teleogryllus emma (2008), Comp. Biochem. Physiol. B, 150, 368-376.
[Zhang 2009] Zhang, D.; Lax, A.R.; Raina, A.K.; Bland, J.M. Differential cellulolytic activity of native-form and C-terminal tagged-form cellulase derived from coptotermes formosanus and expressed in E. coli (2009), Insect Biochem. Mol. Biol., 39, 516-522.
[Bommarius 2008] Bommarius, A.S.; Katona, A.; Cheben, S.E.; Patel, A.S.; Ragauskas, A.J.; Knudson, K.; Pu, Y. Cellulase kinetics as a function of cellulose pretreatment (2008), Metab. Eng., 10, 370-381.
[Robledo 2008] Robledo, M.; Jimenez-Zurdo, J.I.; Velazquez, E.; Trujillo, M.E.; Zurdo-Pineiro, J.L.; Ramirez-Bahena, M.H.; Ramos, B.; Diaz-Minguez, J.M.; Dazzo, F.; Martinez-Molina, E.; Mateos, P.F. Rhizobium cellulase CelC2 is essential for primary symbiotic infection of legume host roots (2008), Proc. Natl. Acad. Sci. USA, 105, 7064-7069.
[Thongekkaew 2008] Thongekkaew, J.; Ikeda, H.; Masaki, K.; Iefuji, H. An acidic and thermostable carboxymethyl cellulase from the yeast Cryptococcus sp. S-2: purification, characterization and improvement of its recombinant enzyme production by high cell-density fermentation of Pichia pastoris (2008), Protein Expr. Purif., 60, 140-146.
[Shanmughapriya 2009] Shanmughapriya, S.; Kiran, G.S.; Selvin, J.; Thomas, T.A.; Rani, C. Optimization, purification, and characterization of extracellular mesophilic alkaline cellulase from sponge-associated Marinobacter sp. MSI032 (2009), Appl. Biochem. Biotechnol., 162, 625-640.
[Okumura 2010] Okumura, F.; Kameda, H.; Ojima, T.; Hatakeyama, S. Expression of recombinant sea urchin cellulase SnEG54 using mammalian cell lines (2010), Biochem. Biophys. Res. Commun., 395, 352-355.
[Cockburn 2010] Cockburn, D.W.; Vandenende, C.; Clarke, A.J. Modulating the pH-activity profile of cellulase by substitution: replacing the general base catalyst aspartate with cysteinesulfinate in cellulase A from Cellulomonas fimi (2010), Biochemistry, 49, 2042-2050.
[Ni 2010] Ni, J.; Takehara, M.; Watanabe, H. Identification of activity related amino acid mutations of a GH9 termite cellulase (2010), Biores. Technol., 101, 6438-6446.
[Jones 2009] Jones, P.; Vasudevan, P. Cellulose hydrolysis by immobilized Trichoderma reesei cellulase (2009), Biotechnol. Lett., 32, 103-106.
[Ahmed 2009] Ahmed, S.; Deka, D.; Jawed, M.; Goyal, D.; Fontes, C.; Goyal, A. Biochemical characterization of a recombinant derivative (CtLic26A-Cel5) of a cellulosomal cellulase from Clostridium thermocellum (2009), Curr. Trends Biotechnol. Pharm., 3, 56-63.
[Wang 2009b] Wang, C.; Hsieh, Y.; Ng, C.; Chan, H.; Lin, H.; Tzeng, W.; Shyu, Y. Purification and characterization of a novel halostable cellulase from Salinivibrio sp. strain NTU-05 (2009), Enzyme Microb. Technol., 44, 373-379.
[Liang 2009] Liang, Y.; Yesuf, J.; Schmitt, S.; Bender, K.; Bozzola, J. Study of cellulases from a newly isolated thermophilic and cellulolytic Brevibacillus sp. strain JXL (2009), J. Ind. Microbiol. Biotechnol., 36, 961-970.
[Yang 2010] Yang, D.; Weng, H.; Wang, M.; Xu, W.; Li, Y.; Yang, H. Cloning and expression of a novel thermostable cellulase from newly isolated Bacillus subtilis strain I15 (2010), Mol. Biol. Rep., 37, 1923-1929.
[El-Sersy 2010] El-Sersy, N.; Abd-Elnaby, H.; Abou-Elela, G.; Ibrahim, H.; El-Toukhy, N. Optimization, economization and characterization of cellulase produced by marine Streptomyces ruber (2010), Afr. J. Biotechnol., 9, 6355-6364.
[Bose 2011] Bose, S.; Barnes, C.A.; Petrich, J.W. Enhanced stability and activity of cellulase in an ionic liquid and the effect of pretreatment on cellulose hydrolysis (2011), Biotechnol. Bioeng., 109, 434-443.
[Hideno 2011] Hideno, A.; Inoue, H.; Tsukahara, K.; Yano, S.; Fang, X.; Endo, T.; Sawayama, S. Production and characterization of cellulases and hemicellulases by Acremonium cellulolyticus using rice straw subjected to various pretreatments as the carbon source (2011), Enzyme Microb. Technol., 48, 162-168.
[Deka 2011] Deka, D.; Bhargavi, P.; Sharma, A.; Goyal, D.; Jawed, M.; Goyal, A. Enhancement of cellulase activity from a new strain of Bacillus subtilis by medium optimization and analysis with various cellulosic substrates (2011), Enzyme Res., 2011, 151656.
[Cockburn 2011] Cockburn, D.; Clarke, A. Modulating the pH-activity profile of cellulase A from Cellulomonas fimi by replacement of surface residues (2011), Protein Eng., 24, 429-437.
[Bauer 1999] Bauer, M.W.; Driskill, L.E.; Callen, W.; Snead, M.A.; Mathur, E.J.; Kelly, R.M. An endoglucanase, EglA, from the hyperthermophilic archaeon Pyrococcus furiosus hydrolyzes beta-1,4 bonds in mixed-linkage (1-->3),(1-->4)-beta-D-glucans and cellulose (1999), J. Bacteriol., 181, 284-290.
[Ito 2009] Ito, A.; Okamura, T.A.; Uegaki, K.; Kim, H.W.; Ishikawa, K.; Nakamura, T.; Yamamoto, H.; Ueyama, N. Mass spectrometric analysis using ruthenium (II)-labeling for identification of glycosyl hydrolase product (2009), Biosci. Biotechnol. Biochem., 73, 428-430.
[Klose 2012] Klose, H.; Röder, J.; Girfoglio, M.; Fischer, R.; Commandeur, U. Hyperthermophilic endoglucanase for in planta lignocellulose conversion (2012), Biotechnol. Biofuels, 5, 63.
[Li 2013a] Li, X.; Yu, H.Y. Characterization of a halostable endoglucanase with organic solvent-tolerant property from Haloarcula sp. G10 (2013), Int. J. Biol. Macromol., 62, 101-106.
[Li 2013b] Li, X.; Yu, H.Y. Halostable cellulase with organic solvent tolerance from Haloarcula sp. LLSG7 and its application in bioethanol fermentation using agricultural wastes (2013), J. Ind. Microbiol. Biotechnol., 40, 1357-1365.
[Balasubramanian 2012] Balasubramanian, N.; Toubarro, D.; Teixeira, M.; Simos, N. Purification and biochemical characterization of a novel thermo-stable carboxymethyl cellulase from Azorean isolate Bacillus mycoides S122C (2012), Appl. Biochem. Biotechnol., 168, 2191-2204.
[Cheng 2012] Cheng, Y.; Ko, T.; Huang, J.; Wu, T.; Lin, C.; Luo, W.; Li, Q.; Ma, Y.; Huang, C.; Wang, A.; Liu, J.; Guo, R. Enhanced activity of Thermotoga maritima cellulase 12A by mutating a unique surface loop (2012), Appl. Microbiol. Biotechnol., 95, 661-669.
[Balsan 2012] Balsan, G.; Astolfi, V.; Benazzi, T.; Meireles, M.A.; Maugeri, F.; Di Luccio, M.; Dal Pra, V.; Mossi, A.J.; Treichel, H.; Mazutti, M.A. Characterization of a commercial cellulase for hydrolysis of agroindustrial substrates (2012), Bioprocess Biosyst. Eng., 35, 1229-1237.
[Tsuji 2012] Tsuji, A.; Sato, S.; Kondo, A.; Tominaga, K.; Yuasa, K. Purification and characterization of cellulase from North Pacific krill (Euphausia pacifica). Analysis of cleavage specificity of the enzyme (2012), Comp. Biochem. Physiol. B, 163, 324-333.
[Zhang 2012] Zhang, G.; Li, S.; Xue, Y.; Mao, L.; Ma, Y. Effects of salts on activity of halophilic cellulase with glucomannanase activity isolated from alkaliphilic and halophilic Bacillus sp. BG-CS10 (2012), Extremophiles, 16, 35-43.
[Xia 2013] Xia, D.; Wei, Y.; Zhang, G.; Zhao, Q.; Zhang, Y.; Xiang, Z.; Lu, C. cDNA cloning, expression, and enzymatic activity of a novel endogenous cellulase from the beetle Batocera horsfieldi (2013), Gene, 514, 62-68.
[Deka 2013] Deka, D.; Jawed, M.; Goyal, A. Purification and characterization of an alkaline cellulase produced by Bacillus subtilis (AS3) (2013), Prep. Biochem. Biotechnol., 43, 256-270.
[Chahed 2014] Chahed, H.; Ezzine, A.; Mlouka, A.B.; Hardouin, J.; Jouenne, T.; Marzouki, M.N. Biochemical characterization, molecular cloning, and structural modeling of an interesting beta-1,4-glucanase from Sclerotinia sclerotiorum (2014), Mol. Biotechnol., 56, 340-350.
[Rawat 2015] Rawat, R.; Kumar, S.; Chadha, B.S.; Kumar, D.; Oberoi, H.S. An acidothermophilic functionally active novel GH12 family endoglucanase from Aspergillus niger HO: purification, characterization and molecular interaction studies (2015), Antonie Van Leeuwenhoek, 107, 103-117.
[Zhou 2016] Zhou, Y.; Wang, X.; Wei, W.; Xu, J.; Wang, W.; Xie, Z.; Zhang, Z.; Jiang, H.; Wang, Q.; Wei, C. A novel efficient beta-glucanase from a paddy soil microbial metagenome with versatile activities (2016), Biotechnol. Biofuels, 9, 36.
[Gaur 2015] Gaur, R.; Tiwari, S. Isolation, production, purification and characterization of an organic-solvent-thermostable alkalophilic cellulase from Bacillus vallismortis RG-07 (2015), BMC Biotechnol., 15, 19.
[Ma 2015] Ma, Z.; Tang, J.; Lan, X.; Wen, H.; Chen, Q.; Li, T.; Xu, J.; Li, C.; Zhou, Z. Isolation of a thermostable alkaline cellulase-producing bacterium strain from a garbage dump (2015), Int. J. Agric. Biol., 17, 625-630.
[Manavalan 2015] Manavalan, T.; Manavalan, A.; Thangavelu, K.P.; Heese, K. Characterization of a novel endoglucanase from Ganoderma lucidum (2015), J. Basic Microbiol., 55, 761-771.
[Zafar 2014] Zafar, M.; Ahmed, S.; Khan, M.I.; Jamil, A. Recombinant expression and characterization of a novel endoglucanase from Bacillus subtilis in Escherichia coli (2014), Mol. Biol. Rep., 41, 3295-3302.
[Xu 2015b] Xu, X.; Li, J.; Zhang, W.; Huang, H.; Shi, P.; Luo, H.; Liu, B.; Zhang, Y., Zhang, Z., Fan, Y.; Yao, B. A neutral thermostable beta-1,4-glucanase from Humicola insolens Y1 with potential for applications in various industries (2015), PLoS One, 10, e0124925.
[Zhang 2015b] Zhang, J.; Shi, H.; Xu, L.; Zhu, X.; Li, X. Site-directed mutagenesis of a hyperthermophilic endoglucanase Cel12B from Thermotoga maritima based on rational design (2015), PLoS ONE, 10, e0133824.
[Okano 2015] Okano, H.; Kanaya, E.; Ozaki, M.; Angkawidjaja, C.; Kanaya, S. Structure, activity, and stability of metagenome-derived glycoside hydrolase family 9 endoglucanase with an N-terminal Ig-like domain (2015), Protein Sci., 24, 408-419.
[Shrestha 2015] Shrestha, P.; Ibanez, A.B.; Bauer, S.; Glassman, S.I.; Szaro, T.M.; Bruns, T.D.; Taylor, J,W. Fungi isolated from Miscanthus and sugarcane: biomass conversion, fungal enzymes, and hydrolysis of plant cell wall polymers (2015), Biotechnol. Biofuels, 8, 38.
[Ganju 1990] Ganju, R. K.; S. K. Murthy; P. J., Vithayathil Purification and functional characteristics of an endocellulase from Chaetomium thermophile var. coprophile (1990), Carbohydr. Res., 197, 245-255.
[Raza 2009] Raza, M.; Shafiq-Ur-Rehma, S. Production and characterization of endo-beta-1,4-glucanase from thermophilic fungus (2009), Afr. J. Biotechnol., 8, 3297-3302 .
[Saraihom 2016] Saraihom, S.; Kobayashi, D.; Lotrakul, P.; Prasongsuk, S.; Eveleigh, D.; Punnapayak, H. First report of a tropical Lysobacter enzymogenes producing bifunctional endoglucanase activity towards carboxymethylcellulose and chitosan (2016), Ann. Microbiol., 66, 907-919 .
[Deep 2016] Deep, K.; Poddar, A.; Das, S. Cloning, overexpression, and characterization of halostable, solvent-tolerant novel beta-endoglucanase from a marine bacterium Photobacterium panuliri LBS5T (DSM 27646T) (2016), Appl. Biochem. Biotechnol., 178, 695-709 .
[Kim 2011b] Kim, H.; Ishikawa, K. Functional analysis of hyperthermophilic endocellulase from Pyrococcus horikoshii by crystallographic snapshots (2011), Biochem. J., 437, 223-230 .
[Lin 2016] Lin, L.; Fu, C.; Huang, W. Improving the activity of the endoglucanase, Cel8M from Escherichia coli by error-prone PCR (2016), Enzyme Microb. Technol., 86, 52-58 .
[Rosseto 2016] Rosseto, F.R.; Manzine, L.R.; de Oliveira Neto, M.; Polikarpov, I. Biophysical and biochemical studies of a major endoglucanase secreted by Xanthomonas campestris pv. campestris (2016), Enzyme Microb. Technol., 91, 1-7 .
[Xiong 2017] Xiong, W.; Yang, J.K.; Chen, F.Y.; Han, Z.G. The catalytic domain of Penicillium crustosum endoglucanase EGL1 has cellulose-binding capacity and cellulolytic activity (2017), Enzyme Microb. Technol., 97, 71-81 .
[Song 2017] Song, J.M.; Hong, S.K.; An, Y.J.; Kang, M.H.; Hong, K.H.; Lee, Y.H.; Cha, S.S. Genetic and structural characterization of a thermo-tolerant, cold-active, and acidic endo-beta-1,4-glucanase from Antarctic springtail, Cryptopygus antarcticus (2017), J. Agric. Food Chem., 65, 1630-1640 .
[Lee 2017] Lee, J.; Seo, G.; An, S.; Kim, H. A cold-active acidophilic endoglucanase of Paenibacillus sp. Y2 isolated from soil in an alpine region (2017), J. Appl. Biol. Chem., 60, 257-263 .
[You 2016] You, S.; He, Y.; Zhu, B.; Wang, B.; Li, D.; Peng, R.; Yao, Q. Expression, purification, biochemical characterization and structural modeling of an endo-beta-1,4-glucanase from Stachybotrys chartarum in Pichia pastoris (2016), J. Pure Appl. Microbiol., 10, 1-10 .
[Bai 2016] Bai, X.; Yuan, X.; Wen, A.; Li, J.; Bai, Y.; Shao, T. Cloning, expression and characterization of a cold-adapted endo-1, 4-beta-glucanase from Citrobacter farmeri A1, a symbiotic bacterium of Reticulitermes labralis (2016), PeerJ, 2016, e2679 .
[Ji 2017] Ji, R.; Ye, W.; Chen, H.; Zeng, J.; Li, H.; Yu, H.; Li, J.; Lou, Y. A salivary endo-beta-1,4-glucanase acts as an effector that enables the brown planthopper to feed on rice (2017), Plant Physiol., 173, 1920-1932 .
[Zeng 2018] Zeng, X.; Xue, D. Increasing of activity and thermostability of cold active butanol-tolerant endoglucanase from a marine Rhodococcus sp. under high concentrations of butanol condition (2018), 3 Biotech, 8, 265 .
[Zheng 2018] Zheng, F.; Vermaas, J.; Zheng, J.; Wang, Y.; Tu, T.; Wang, X.; Xie, X.; Yao, B.; Beckham, G.; Luo, H. Activity and thermostability of GH5 endoglucanase chimeras from mesophilic and thermophilic parents (2018), Appl. Environ. Microbiol., 85, e02079-18 .
[Suleiman 2019] Suleiman, M.; Schroeder, C.; Klippel, B.; Schaefers, C.; Krueger, A.; Antranikian, G. Extremely thermoactive archaeal endoglucanase from a shallow marine hydrothermal vent from Vulcano Island (2019), Appl. Microbiol. Biotechnol., 103, 1267-1274 .
[Zanchetta 2018] Zanchetta, A.; Dos Santos, A.C.F.; Ximenes, E.; da Costa Carreira Nunes, C.; Boscolo, M.; Gomes, E.; Ladisch, M.R. Temperature dependent cellulase adsorption on lignin from sugarcane bagasse (2018), Biores. Technol., 252, 143-149 .
[Berto 2019] Berto, G.L.; Velasco, J.; Tasso Cabos Ribeiro, C.; Zanphorlin, L.M.; Noronha Domingues, M.; Tyago Murakami, M.; Polikarpov, I.; de Oliveira, L.C.; Ferraz, A.; Segato, F. Functional characterization and comparative analysis of two heterologous endoglucanases from diverging subfamilies of glycosyl hydrolase family 45 (2019), Enzyme Microb. Technol., 120, 23-35 .
[Khalili Ghadikolaei 2018] Khalili Ghadikolaei, K.; Gharechahi, J.; Haghbeen, K.; Akbari Noghabi, K.; Hosseini Salekdeh, G.; Shahbani Zahiri, H. A cold-adapted endoglucanase from camel rumen with high catalytic activity at moderate and low temperatures an anomaly of truly cold-adapted evolution in a mesophilic environment (2018), Extremophiles, 22, 315-326 .
[Basit 2018] Basit, A.; Liu, J.; Miao, T.; Zheng, F.; Rahim, K.; Lou, H.; Jiang, W. Characterization of two endo-beta-1, 4-xylanases from Myceliophthora thermophila and their saccharification efficiencies, synergistic with commercial cellulase (2018), Front. Microbiol., 9, 233 .
[Pothula 2019] Pothula, R.; Shirley, D.; Perera, O.P.; Klingeman, W.E.; Oppert, C.; Abdelgaffar, H.M.Y.; Johnson, B.R.; Jurat-Fuentes, J.L. The digestive system in Zygentoma as an insect model for high cellulase activity (2019), PLoS ONE, 14, e0212505 .
[Schroeder 2018] Schroeder, C.; Burkhardt, C.; Busch, P.; Schirrmacher, G.; Claren, J.; Antranikian, G. Characterization of a theme C glycoside hydrolase family 9 endo-beta-glucanase from a biogas reactor metagenome (2018), Protein J., 37, 454-460 .
[Ma 2020] Ma, L.; Aizhan, R.; Wang, X.; Yi, Y.; Shan, Y.; Liu, B.; Zhou, Y.; Lue, X. Cloning and characterization of low-temperature adapted GH5-CBM3 endo-cellulase from Bacillus subtilis 1AJ3 and their application in the saccharification of switchgrass and coffee grounds (2020), AMB Express, 10, 42.